Kinetic measurements of one enzymatic reaction
Oryctolagus cuniculus: pyruvate kinase (EC 2.7.1.40).
  - forward direction; pH 7.5, 25 °C; Vmax/Km((E)-3-Cyanophosphoenolpyruvate) 166.7 s^-1 g^-1, concentration(Mn2+) 0.003 M, concentration(ADP) 0.001 M, Km((E)-3-Cyanophosphoenolpyruvate) 3e-06 M, concentration((E)-3-Cyanophosphoenolpyruvate) 8.2e-07 to 1e-05 M, Vmax 5e-07 katal g^-1, specific enz. activity 1e-05 katal l^-1
  - forward direction; pH 7.5, 25 °C; concentration(Mg2+) 0.004 M, concentration((E)-3-Cyanophosphoenolpyruvate) 1.6e-06 to 2e-05 M, Vmax/Km((E)-3-Cyanophosphoenolpyruvate) 700 s^-1 g^-1, Km((E)-3-Cyanophosphoenolpyruvate) 4e-06 M, specific enz. activity 1e-05 katal l^-1, concentration(ADP) 0.001 M, Vmax 2.833e-06 katal g^-1

Reaction: ADP + (E)-3-Cyanophosphoenolpyruvate <-> ATP + (E)-3-Cyanopyruvate (SABIO-RK)